Koduru2022 - Lactobacillus casei LC5 (BioModels MODEL2210190003): Wall teichoic acid biosynthesis
Organism: Lacticaseibacillus casei
3 reactions and 6 genes.

1. D-Alanine ribitol teichoic acid ligase (DARTAL)
   teichoic acid containing ribitol-P + 25 D-Alanine + 25 ATP → ribitol teichoic acid (n=25) with D-Ala substitutions + 25 ADP + 25 Phosphate  (cytosol)
   Genes: (COBRAProtein161 and COBRAProtein162 and COBRAProtein163 and COBRAProtein164) or (COBRAProtein161 and COBRAProtein162 and COBRAProtein164) Closed in the default model.

2. Glucose ribitol teichoic acid ligase (GRTAL)
   teichoic acid containing ribitol-P + 25 UDPglucose → ribitol teichoic acid (n=25) with glucose substitutions + 25 H+ + 25 UDP  (cytosol)
   Genes: COBRAProtein300

3. ribitol-5-phosphate 2-dehydrogenase (NADP) (RBT5PDHy)
   NADP+ + D-Ribitol 5-phosphate ⇌ H+ + NADPH + D-Ribulose 5-phosphate  (cytosol)
   Genes: COBRAProtein661